Increased reactive oxygen species production leading to decreased cognitive function
Adverse outcome pathway 488, AOP-Wiki. Short name: Increased ROS and DNT

Events in order:
1. Molecular initiating event: Increase, Reactive oxygen species [cellular level]
2. Key event: Increase, Oxidative Stress [molecular level]
3. Key event: Diminished protective oxidative stress response [cellular level]
4. Key event: Decreased, oligodendrocyte differentiation [cellular level]
5. Key event: Hypomyelination [tissue level]
6. Key event: Altered, white brain matter [tissue level]
7. Adverse outcome: Cognitive function, decreased [individual level]

Prototypical stressors: Tian Ma (Tall Gastrodia Tuber)

Taxa (evidence): human
Life stages: During brain development

Regulatory relevance (Cognitive function, decreased):
A prime example of impairments in cognitive function as the adverse outcome for regulatory action is developmental lead exposure and IQ function in children (Bellinger, 2012). In addition, testing for the impact of chemical exposures on cognitive function, often including spatially-mediated behaviors, is an integral part of both EPA and OECD developmental neurotoxicity guidelines (USEPA, 1998; OECD, 2007).

Known modulating factors:
Modulating Factor (MF) | Influence or Outcome | KER(s) involved
| |

References:
Klose et al. 2022 DOI 10.1007/S10565-022-09730-4 https://link.springer.com/article/10.1007/s10565-022-09730-4